Sumo3: innate immunity interactions
Curated in InnateDB. Organism: Mus musculus.

Complex of 291 interactors (physical association; G3bp1 rna, Mug1 rna, Sepsecs rna, Kif24 rna, Rtn3 rna, Tmem210 rna, Bpifb5 rna, Bcas1 rna, Mamld1 rna, 4933411K16Rik rna, Mfge8 rna, Tead3 rna, Cope rna, P4htm rna, Dnttip1 rna, Rab11fip2 rna, Dnajc10 rna, Src rna, Fbxo28 rna, Fstl4 rna, Mrpl15 rna, Zc3h10 rna, Mob3b rna, Mt4 rna, Bdkrb1 rna, Hmox1 rna, 6030452D12Rik rna, Ubr3 rna, Ikbke rna, Ctnna1 rna, Dcaf7 rna, Kndc1 rna, Camk1g rna, Dcaf5 rna, Hira rna, Ranbp2 rna, Kpnb1 rna, Mink1 rna, BC025446 rna, 1700019G17Rik rna, Ddx17 rna, Taar9 rna, Pgf rna, Mapk8ip2 rna, Rps2 rna, Slc25a4 rna, Chid1 rna, Slc25a1 rna, Pycrl rna, Tmprss3 rna, Gm6460 rna, Draxin rna, Tnxb rna, Fus rna, Rangap1 rna, Stk17b rna, Gtpbp6 rna, Fgfr4 rna, Miox rna, 2310061C15Rik rna, Tnrc6c rna, Nlrc5 rna, Epn1 rna, Dlst rna, Neu1 rna, Asb13 rna, Rere rna, Luc7l2 rna, Srsf1 rna, Ccnc rna, Ebf4 rna, Chd4 rna, Mknk2 rna, Hadh rna, Scarf2 rna, 2310036O22Rik rna, Acsf2 rna, Cxcr4 rna, Ddi2 rna, Mtch2 rna, Zfp692 rna, Ifngr2 rna, March6 rna, Rundc3a rna, Snhg3 rna, Kpna2 rna, Sox15 rna, BC005537 rna, Hdac10 rna, Pcsk7 rna, Npm3 rna, Pfkl rna, Gabarap rna, Serpina10 rna, Ddx51 rna, Sdk2 rna, Csnk1g2 rna, Pi4ka rna, Rnf115 rna, Sumo3 rna, Gnpat rna, Masp2 rna, Tbrg4 rna, Vamp2 rna, Sdf2l1 rna, Alg9 rna, Cth rna, Parvg rna, Tssk5 rna, Sh3rf1 rna, Zranb2 rna, Sec24c rna, Recql5 rna, Psmd6 rna, Parl rna, Rsl24d1 rna, Rnf5 rna, Mdn1 rna, Rab4b rna, Rexo1 rna, Thumpd3 rna, Atp13a2 rna, Pou2af1 rna, Timm23 rna, Chd3 rna, Tmbim6 rna, Ifrd2 rna, Srsf5 rna, Gnas rna, Smg5 rna, Hnrnpab rna, Mal rna, Pex19 rna, Srpr rna, Rnf4 rna, Olfr1163 rna, Traf2 rna, Bap1 rna, Aspa rna, Shisa5 rna, Acaca rna, Ddx50 rna, Olfr684 rna, Rbx1 rna, Coq6 rna, Dtnb rna, Eif4g1 rna, Morc2a rna, Opn5 rna, Anapc2 rna, Lrrc33 rna, Rabggtb rna, Pdia6 rna, Tcf3 rna, Glt8d1 rna, Wdr61 rna, Inhbb rna, Adnp2 rna, Ilf3 rna, Ubp1 rna, Ranbp3 rna, R3hdm1 rna, Mcm7 rna, Xrn2 rna, Hiat1 rna, Mcm4 rna, Pa2g4 rna, P2rx4 rna, Dand5 rna, Slc29a1 rna, Elovl1 rna, Ccna2 rna, Rbm38 rna, Dtymk rna, Appbp2 rna, ORF61 rna, Mef2d rna, Mkrn1 rna, Tkt rna, Ddx49 rna, Dgkz rna, Amy1 rna, Nat10 rna, Ankzf1 rna, Cabin1 rna, Ptp4a2 rna, Lactb2 rna, Pml rna, Imp3 rna, Polr2d rna, Bst2 rna, Emd rna, 2010204K13Rik rna, D4Wsu53e rna, Lrrc71 rna, Rcl1 rna, Arhgap23 rna, Ahcy rna, Bhlhe40 rna, Cyb5r1 rna, Bag3 rna, Ivns1abp rna, Lphn1 rna, Ak2 rna, Spcs3 rna, Tug1 rna, Nedd8 rna, B4galt1 rna, Pitpnm2 rna, 2410001C21Rik rna, Actc1 rna, Rasal1 rna, Rnf123 rna, TDPOZ1 rna, 1300001I01Rik rna, Xrcc6bp1 rna, Rer1 rna, Cyb5b rna, Pcnp rna, Stmn1 rna, Nup62 rna, Gna11 rna, Ncapd2 rna, Dpp7 rna, Vipas39 rna, Arfgap1 rna, Cd72 rna, Mll2 rna, Klhdc2 rna, Mll3 rna, Rmnd1 rna, 2810008D09Rik rna, Wdr77 rna, Slc35c2 rna, Tlk2 rna, Pdcd6 rna, Irf3 rna, Rgl2 rna, Rrnad1 rna, Clk1 rna, BC005624 rna, Zcchc17 rna, Fermt3 rna, Dync1li1 rna, Ing4 rna, Ace rna, Mettl22 rna, Tef rna, Dnaja3 rna, Pafah1b3 rna, Pdcd11 rna, Atp2a1 rna, Sall1 rna, Ctsa rna, Atg4d rna, Rbm6 rna, Slc25a12 rna, Psmb7 rna, Dctn2 rna, Ino80 rna, Chtop rna, Fbxl3 rna, Bmi1 rna, Csnk1d rna, Arl1 rna, Clcn4-2 rna, Tuba3a rna, Oxct1 rna, Trim25 rna, Tbc1d23 rna, Pnp rna, Mbtd1 rna, Trim11 rna, Akt3 rna, Kif1c rna, Prpsap1 rna, Smap2 rna, Larp1 rna, Olfr456 rna, Supt4h1 rna, Spata2 rna, Uhrf1bp1l rna, Sae1 rna). rna immunoprecipitation, B cell, spleen, PMID 23553835
Sumo3 interacts with Irf3 (physical association). anti tag coimmunoprecipitation, kidney cell line, PMID 18635538
Sumo3 interacts with Irf7 (physical association). anti tag coimmunoprecipitation, kidney cell line, PMID 18635538